N(7)-methylguanine-tRNA biosynthesis in Drosophila ananassae (Fruit fly)

Class: tRNA modification

Member: tRNA (guanine-N(7)-)-methyltransferase, gene GF21935, UniProt B3MYY4, EC 2.1.1.33
  guanosine(46) in tRNA + S-adenosyl-L-methionine = N(7)-methylguanosine(46) in tRNA + S-adenosyl-L-homocysteine [RHEA:42708]
  Location: Nucleus
  Evidence for the pathway: by sequence model
Member: tRNA (guanine-N(7)-)-methyltransferase non-catalytic subunit wuho, gene wuho, UniProt B3MRC6
  Location: Nucleus. Cytoplasm
  Function: Required for the Mettl1-dependent formation of N(7)-methylguanine at position 46 (m7G46) in tRNA (By similarity). In the Mettl1-wuho methyltransferase complex, it is required to stabilize and induce conformational changes of the catalytic subunit (By similarity). Required for binding of nanos mRNA and repression of translation by the mei-P26-bgcn-bam-sxl complex. May cooperate with mei-P26 and nanos to derepress the BMP signaling pathway. May cooperate with mei-P26 to suppress expression of a subset of microRNAs. May cooperate with mei-P26 to regulate bam expression levels in germline cells during gametogenesis. Required to promote mitosis to meiosis transition during gametogenesis. May regulate germline cell division in part by regulating ribosome biogenesis (By similarity).
  Evidence for the pathway: by sequence model
